Curated chemical-gene interactions, Comparative Toxicogenomics Database
Organism: Bos taurus

Effects on cell and tissue processes:
- the compound analog results in decreased cholinesterase activity, in Brain (PMID 27387540)
- Oximes inhibits the reaction [the compound analog results in decreased cholinesterase activity], in Brain (PMID 27387540)
- pralidoxime inhibits the reaction [the compound analog results in decreased cholinesterase activity], in Brain (PMID 27387540)

Compound: isopropyl methylphosphonic acid (MeSH C048760)
